Nitrogen metabolism: steps and enzymes across species

Class: Energy metabolism. Curated in 20 organisms.

Members:
- Ferredoxin-dependent glutamate synthase (EC 1.4.7.1), 5 proteins: 2 oxidized [2Fe-2S]-[ferredoxin] + 2 L-glutamate = L-glutamine + 2 reduced [2Fe-2S]-[ferredoxin] + 2-oxoglutarate + 2 H(+)
- Glutamate synthase [NADPH] large chain (EC 1.4.1.13), 4 proteins: 2 L-glutamate + NADP(+) = L-glutamine + 2-oxoglutarate + NADPH + H(+)
- Glutamate synthase [NADPH] small chain (EC 1.4.1.13), 4 proteins: 2 L-glutamate + NADP(+) = L-glutamine + 2-oxoglutarate + NADPH + H(+)
- Ferredoxin-dependent glutamate synthase, chloroplastic (EC 1.4.7.1), 3 proteins: 2 oxidized [2Fe-2S]-[ferredoxin] + 2 L-glutamate = L-glutamine + 2 reduced [2Fe-2S]-[ferredoxin] + 2-oxoglutarate + 2 H(+)
- Cytochrome c-type protein NrfB, 3 proteins
- Glutamate synthase 1 [NADH], chloroplastic (EC 1.4.1.14), 2 proteins: 2 L-glutamate + NAD(+) = L-glutamine + 2-oxoglutarate + NADH + H(+)
- Glutamate synthase [NADH] (EC 1.4.1.14), 2 proteins: 2 L-glutamate + NAD(+) = L-glutamine + 2-oxoglutarate + NADH + H(+)
- Glutamate synthase [NADH], amyloplastic (EC 1.4.1.14), 1 protein: 2 L-glutamate + NAD(+) = L-glutamine + 2-oxoglutarate + NADH + H(+)
- Glutamate synthase 2 [NADH], chloroplastic (EC 1.4.1.14), 1 protein: 2 L-glutamate + NAD(+) = L-glutamine + 2-oxoglutarate + NADH + H(+)
- Ferredoxin-dependent glutamate synthase 1, chloroplastic/mitochondrial (EC 1.4.7.1), 1 protein: 2 oxidized [2Fe-2S]-[ferredoxin] + 2 L-glutamate = L-glutamine + 2 reduced [2Fe-2S]-[ferredoxin] + 2-oxoglutarate + 2 H(+)
- Ferredoxin-dependent glutamate synthase 2, chloroplastic (EC 1.4.7.1), 1 protein: 2 oxidized [2Fe-2S]-[ferredoxin] + 2 L-glutamate = L-glutamine + 2 reduced [2Fe-2S]-[ferredoxin] + 2-oxoglutarate + 2 H(+)
- Ferredoxin-dependent glutamate synthase 1 (EC 1.4.7.1), 1 protein: 2 oxidized [2Fe-2S]-[ferredoxin] + 2 L-glutamate = L-glutamine + 2 reduced [2Fe-2S]-[ferredoxin] + 2-oxoglutarate + 2 H(+)
- Ferredoxin-dependent glutamate synthase 2 (EC 1.4.7.1), 1 protein: 2 oxidized [2Fe-2S]-[ferredoxin] + 2 L-glutamate = L-glutamine + 2 reduced [2Fe-2S]-[ferredoxin] + 2-oxoglutarate + 2 H(+)
- Putative glutamate synthase [NADPH] small chain (EC 1.4.1.13), 1 protein: 2 L-glutamate + NADP(+) = L-glutamine + 2-oxoglutarate + NADPH + H(+)
